EC 2.1.1.174: 23S rRNA (guanine(1835)-N(2))-methyltransferase

Other names: ribosomal RNA large subunit methyltransferase G
Class: Transferases (EC 2.-.-.-) > Transferring one-carbon groups (EC 2.1.-.-) > Methyltransferases (EC 2.1.1.-)
Reaction catalysed:
- guanosine(1835) in 23S rRNA + S-adenosyl-L-methionine = N(2)-methylguanosine(1835) in 23S rRNA + S-adenosyl-L-homocysteine + H(+)
Rhea reactions: guanosine(1835) in 23S rRNA + S-adenosyl-L-methionine = N(2)-methylguanosine(1835) in 23S rRNA + S-adenosyl-L-homocysteine + H(+) (RHEA:42744)
Comments:
- The enzyme methylates 23S rRNA in vitro, assembled 50S subunits are not a substrate.
- The enzyme specifically methylates guanine(1835) at N(2) in 23S rRNA.
- Formerly EC 2.1.1.52.

Swiss-Prot proteins (106 in 106 organisms):
- Aeromonas hydrophila subsp. hydrophila (strain ATCC 7966 / DSM 30187 / BCRC 13018 / CCUG 14551 / JCM 1027 / KCTC 2358 / NCIMB 9240 / NCTC 8049): rlmG (A0KHC4)
- Aeromonas salmonicida (strain A449): rlmG (A4SQM2)
- Alcanivorax borkumensis (strain ATCC 700651 / DSM 11573 / NCIMB 13689 / SK2): rlmG (Q0VPK2)
- Aliivibrio fischeri (strain ATCC 700601 / ES114) (Vibrio fischeri): rlmG (Q5E6X8)
- Aliivibrio fischeri (strain MJ11) (Vibrio fischeri): rlmG (B5FBH8)
- Aliivibrio salmonicida (strain LFI1238) (Vibrio salmonicida (strain LFI1238)): rlmG (B6EIC1)
- Alteromonas mediterranea (strain DSM 17117 / CIP 110805 / LMG 28347 / Deep ecotype): rlmG (B4RZB4)
- Citrobacter koseri (strain ATCC BAA-895 / CDC 4225-83 / SGSC4696): rlmG (A8APY0)
- Colwellia psychrerythraea (strain 34H / ATCC BAA-681) (Vibrio psychroerythus): rlmG (Q488Q3)
- Cronobacter sakazakii (strain ATCC BAA-894) (Enterobacter sakazakii): rlmG (A7MIS8)
- Ectopseudomonas mendocina (strain ymp) (Pseudomonas mendocina): rlmG (A4XQA3)
- Enterobacter sp. (strain 638): rlmG (A4WER8)
- Erwinia tasmaniensis (strain DSM 17950 / CFBP 7177 / CIP 109463 / NCPPB 4357 / Et1/99): rlmG (B2VDD5)
- Escherichia coli (strain ATCC 8739 / DSM 1576 / NBRC 3972 / NCIMB 8545 / WDCM 00012 / Crooks): rlmG (B1IRN3)
- Escherichia coli (strain K12 / DH10B): rlmG (B1XG88)
- Escherichia coli (strain K12): rlmG (P42596)
- Escherichia coli (strain SMS-3-5 / SECEC): rlmG (B1LFI2)
- Escherichia coli (strain UTI89 / UPEC): rlmG (Q1R6P6)
- Escherichia coli O139:H28 (strain E24377A / ETEC): rlmG (A7ZRW7)
- Escherichia coli O157:H7: rlmG (Q8XAK8)
- Escherichia coli O157:H7 (strain EC4115 / EHEC): rlmG (B5YRC4)
- Escherichia coli O1:K1 / APEC: rlmG (A1AG02)
- Escherichia coli O6:H1 (strain CFT073 / ATCC 700928 / UPEC): rlmG (Q8FDE5)
- Escherichia coli O6:K15:H31 (strain 536 / UPEC): rlmG (Q0TD22)
- Escherichia coli O9:H4 (strain HS): rlmG (A8A4P1)
- Klebsiella pneumoniae subsp. pneumoniae (strain ATCC 700721 / MGH 78578): rlmG (A6TEC2)
- Klebsiella variicola (strain 342) (Klebsiella pneumoniae): rlmG (B5XTX7)
- Magnetococcus marinus (strain ATCC BAA-1437 / JCM 17883 / MC-1): rlmG (A0L9S5)
- Pectobacterium atrosepticum (strain SCRI 1043 / ATCC BAA-672) (Erwinia carotovora subsp. atroseptica): rlmG (Q6D9G1)
- Photobacterium profundum (strain SS9): rlmG (Q6LTZ3)
- Pseudoalteromonas atlantica (strain T6c / ATCC BAA-1087): rlmG (Q15YR1)
- Pseudoalteromonas translucida (strain TAC 125): rlmG (Q3IHQ6)
- Pseudomonas aeruginosa (strain ATCC 15692 / DSM 22644 / CIP 104116 / JCM 14847 / LMG 12228 / 1C / PRS 101 / PAO1): rlmG (Q9HVH4)
- Pseudomonas aeruginosa (strain UCBPP-PA14): rlmG (Q02G60)
- Pseudomonas entomophila (strain DSM 28517 / CCUG 61470 / CECT 7985 / L48): rlmG (Q1I4K4)
- Pseudomonas fluorescens (strain ATCC BAA-477 / NRRL B-23932 / Pf-5): rlmG (Q4K5Q4)
- Pseudomonas fluorescens (strain Pf0-1): rlmG (Q3K6H7)
- Pseudomonas paraeruginosa (strain DSM 24068 / PA7) (Pseudomonas aeruginosa (strain PA7)): rlmG (A6VC08)
- Pseudomonas putida (strain ATCC 47054 / DSM 6125 / CFBP 8728 / NCIMB 11950 / KT2440): rlmG (Q88E20)
- Pseudomonas putida (strain ATCC 700007 / DSM 6899 / JCM 31910 / BCRC 17059 / LMG 24140 / F1): rlmG (A5W920)
- Pseudomonas putida (strain GB-1): rlmG (B0KHQ8)
- Pseudomonas putida (strain W619): rlmG (B1J2W7)
- Pseudomonas savastanoi pv. phaseolicola (Pseudomonas syringae pv. phaseolicola): rlmG (Q0EDR2)
- Pseudomonas savastanoi pv. phaseolicola (strain 1448A / Race 6) (Pseudomonas syringae pv. phaseolicola (strain 1448A / Race 6)): rlmG (Q48DT7)
- Pseudomonas syringae pv. syringae (strain B728a): rlmG (Q4ZNG3)
- Pseudomonas syringae pv. tomato (strain ATCC BAA-871 / DC3000): rlmG (Q87WA9)
- Psychromonas ingrahamii (strain DSM 17664 / CCUG 51855 / 37): rlmG (A1SX22)
- Salmonella agona (strain SL483): rlmG (B5F6B6)
- Salmonella arizonae (strain ATCC BAA-731 / CDC346-86 / RSK2980): rlmG (A9MPU2)
- Salmonella choleraesuis (strain SC-B67): rlmG (Q57JN9)
- Salmonella dublin (strain CT_02021853): rlmG (B5FHV5)
- Salmonella enteritidis PT4 (strain P125109): rlmG (B5QZ55)
- Salmonella gallinarum (strain 287/91 / NCTC 13346): rlmG (B5REH7)
- Salmonella heidelberg (strain SL476): rlmG (B4TIU8)
- Salmonella newport (strain SL254): rlmG (B4T690)
- Salmonella paratyphi A (strain AKU_12601): rlmG (B5BG31)
- Salmonella paratyphi A (strain ATCC 9150 / SARB42): rlmG (Q5PC93)
- Salmonella paratyphi B (strain ATCC BAA-1250 / SPB7): rlmG (A9N601)
- Salmonella schwarzengrund (strain CVM19633): rlmG (B4TVV4)
- Salmonella typhi: rlmG (Q8Z3L8)
- Salmonella typhimurium (strain LT2 / SGSC1412 / ATCC 700720): rlmG (Q8ZLX5)
- Serratia proteamaculans (strain 568): rlmG (A8GJW6)
- Shewanella amazonensis (strain ATCC BAA-1098 / SB2B): rlmG (A1S8P4)
- Shewanella baltica (strain OS155 / ATCC BAA-1091): rlmG (A3D130)
- Shewanella baltica (strain OS185): rlmG (A6WRY2)
- Shewanella baltica (strain OS195): rlmG (A9L0V0)
- Shewanella denitrificans (strain OS217 / ATCC BAA-1090 / DSM 15013): rlmG (Q12K11)
- Shewanella frigidimarina (strain NCIMB 400): rlmG (Q07YH6)
- Shewanella halifaxensis (strain HAW-EB4): rlmG (B0TR07)
- Shewanella loihica (strain ATCC BAA-1088 / PV-4): rlmG (A3QH04)
- Shewanella oneidensis (strain ATCC 700550 / JCM 31522 / CIP 106686 / LMG 19005 / NCIMB 14063 / MR-1): rlmG (Q8EHW5)
- Shewanella pealeana (strain ATCC 700345 / ANG-SQ1): rlmG (A8H786)
- Shewanella putrefaciens (strain CN-32 / ATCC BAA-453): rlmG (A4Y3Y0)
- Shewanella sediminis (strain HAW-EB3): rlmG (A8FYW7)
- Shewanella sp. (strain ANA-3): rlmG (A0KTP8)
- Shewanella sp. (strain MR-4): rlmG (Q0HLQ7)
- Shewanella sp. (strain MR-7): rlmG (Q0HY38)
- Shewanella sp. (strain W3-18-1): rlmG (A1RN12)
- Shewanella woodyi (strain ATCC 51908 / MS32): rlmG (B1KD54)
- Shigella boydii serotype 18 (strain CDC 3083-94 / BS512): rlmG (B2U1T3)
- Shigella boydii serotype 4 (strain Sb227): rlmG (Q31WU9)
- Shigella dysenteriae serotype 1 (strain Sd197): rlmG (Q32BN8)
- Shigella flexneri: rlmG (Q821A5)
- Shigella flexneri serotype 5b (strain 8401): rlmG (Q0T0I4)
- Shigella sonnei (strain Ss046): rlmG (Q3YXQ6)
- Streptomyces avermitilis (strain ATCC 31267 / DSM 46492 / JCM 5070 / NBRC 14893 / NCIMB 12804 / NRRL 8165 / MA-4680): rlmG (Q82N59)
- Streptomyces coelicolor (strain ATCC BAA-471 / A3(2) / M145): rlmG (Q9K3L9)
- Streptomyces griseus subsp. griseus (strain JCM 4626 / CBS 651.72 / NBRC 13350 / KCC S-0626 / ISP 5235): rlmG (B1VMX8)
- Stutzerimonas stutzeri (strain A1501) (Pseudomonas stutzeri): rlmG (A4VI28)
- Vibrio atlanticus (strain LGP32) (Vibrio splendidus (strain Mel32)): rlmG (B7VKD0)
- Vibrio campbellii (strain ATCC BAA-1116): rlmG (A7N1U8)
- Vibrio cholerae serotype O1 (strain ATCC 39315 / El Tor Inaba N16961): rlmG (Q9KPR9)
- Vibrio cholerae serotype O1 (strain ATCC 39541 / Classical Ogawa 395 / O395): rlmG (A5F5X3)
- Vibrio parahaemolyticus serotype O3:K6 (strain RIMD 2210633): rlmG (Q87MA4)
- Vibrio vulnificus (strain CMCP6): rlmG (Q8DBJ8)
- Vibrio vulnificus (strain YJ016): rlmG (Q7MIC5)
- Yersinia enterocolitica serotype O:8 / biotype 1B (strain NCTC 13174 / 8081): rlmG (A1JR10)
- Yersinia pestis: rlmG (Q0WJ78)
- Yersinia pestis (strain Pestoides F): rlmG (A4THM8)
- Yersinia pestis bv. Antiqua (strain Angola): rlmG (A9R1N3)
- Yersinia pestis bv. Antiqua (strain Antiqua): rlmG (Q1C310)
- Yersinia pestis bv. Antiqua (strain Nepal516): rlmG (Q1CMJ1)
- Yersinia pseudotuberculosis serotype I (strain IP32953): rlmG (Q665P6)
- Yersinia pseudotuberculosis serotype IB (strain PB1/+): rlmG (B2K3B8)
- Yersinia pseudotuberculosis serotype O:1b (strain IP 31758): rlmG (A7FE15)
- Yersinia pseudotuberculosis serotype O:3 (strain YPIII): rlmG (B1JLA4)
